Organism: Arabidopsis thaliana
Source: AGRIS AtRegNet

Activated targets (1):
- AG (AT4G18960), K-box region and MADS-box transcription factor family protein: direct, Lohmann et al. 2001, PMID 11440721

Regulon: WUS regulon
Regulator gene: AT2G17950, Homeodomain-like superfamily protein
